gamma-glutamyltyramine (cpd31852) in ModelSEED biochemistry

formula C13H18N2O4, charge 0, mass 266.296; SMILES [NH3+][C@@H](CCC(=O)NCCc1ccc(O)cc1)C(=O)[O-]; InChIKey ICIIWGMCNMZIQX-NSHDSACASA-N

Synonyms: (2S)-2-azaniumyl-5-{[2-(4-hydroxyphenyl)ethyl]amino}-5-oxopentanoate; N-(gamma-L-glutamyl)tyramine zwitterion; N-(gamma-glutamyl)tyramine zwitterion; gamma-L-glutamyltyramine; gamma-L-glutamyltyramine zwitterion

MetaCyc CPD-17179; ChEBI 83425

Formed in:
- ATP + L-Glutamate + Tyramine <=> ADP + Phosphate + H+ + gamma-glutamyltyramine (rxn47516, EC 6.3.4.24)
Consumed in:
- gamma-glutamyltyramine + 5-(aminomethyl)-3-furanmethanol diphosphate => PPi + 4-[N-gamma-L-glutamyl-)-p-(beta-aminoethyl)phenoxy-methyl]-2-(aminomethyl)furan (rxn41725, EC 2.5.1.131)